Variant: ADRB1 mutation
KEGG variant 153v1, Homo sapiens
Type: Loss of function
Gene: ADRB1  adrenoceptor beta 1

Variations:
mutations; OmimVar: 109630

Networks:
Neuroactive ligand signaling (nt06544)

Diseases:
Familial natural short sleep (H02849)

References:
Shi G et al. A Rare Mutation of beta(1)-Adrenergic Receptor Affects Sleep/Wake Behaviors. Neuron 103:1044-1055.e7 (2019) PMID:31473062
